asparagine synthase (glutamine-hydrolysing)
EC 6.3.5.4
Class: Ligases > Forming carbon-nitrogen bonds > Carbon-nitrogen ligases with glutamine as amido-N-donor
Systematic name: L-aspartate:L-glutamine amido-ligase (AMP-forming)
Also called: asparagine synthetase (glutamine-hydrolysing); glutamine-dependent asparagine synthetase; asparagine synthetase B; AS; AS-B

## Reaction
* ATP + L-aspartate + L-glutamine + H2O = AMP + diphosphate + L-asparagine + L-glutamate (overall reaction)
* (1a) L-glutamine + H2O = L-glutamate + NH3
* (1b) ATP + L-aspartate + NH3 = AMP + diphosphate + L-asparagine

## Reactions in KEGG
* L-Glutamine + H2O <=> L-Glutamate + Ammonia (R00256)
* ATP + L-Aspartate + Ammonia <=> AMP + Diphosphate + L-Asparagine (R00483)
* ATP + L-Aspartate + L-Glutamine + H2O <=> AMP + Diphosphate + L-Asparagine + L-Glutamate (R00578)

## Substrates
* ATP; L-aspartate; L-glutamine; H2O; NH3

## Products
* AMP; diphosphate; L-asparagine; L-glutamate; NH3

## Pathways
* Alanine, aspartate and glutamate metabolism (map00250)
* Metabolic pathways (map01100)
* Biosynthesis of secondary metabolites (map01110)

## Comment
* The enzyme from Escherichia coli has two active sites [4] that are connected by an intramolecular ammonia tunnel [5,6]. The enzyme catalyses three distinct chemical reactions: glutamine hydrolysis to yield ammonia takes place in the N-terminal domain. The C-terminal active site mediates both the synthesis of a beta-aspartyl-AMP intermediate and its subsequent reaction with ammonia. The ammonia released is channeled to the other active site to yield asparagine [6].

## Orthologs
* asparagine synthase (glutamine-hydrolysing) (asnB, ASNS, K01953): human ASNS; budding yeast ASN2, ASN1; Arabidopsis ASN1, ASN3, ASN2; E. coli asnB

## History
* EC 6.3.5.4 created 1972, modified 2006

## References
* Patterson MK Jr and Orr GR. Asparagine biosynthesis by the Novikoff Hepatoma isolation, purification, property, and mechanism studies of the enzyme system. J Biol Chem 243:376-80 (1968) PMID:4295091
* Boehlein SK et al. Glutamine-dependent nitrogen transfer in Escherichia coli asparagine synthetase B. Searching for the catalytic triad. J Biol Chem 269:7450-7 (1994) PMID:7907328
* Richards NG and Schuster SM. Mechanistic issues in asparagine synthetase catalysis. Adv Enzymol Relat Areas Mol Biol 72:145-98 (1998) PMID:9559053
* Larsen TM et al. Three-dimensional structure of Escherichia coli asparagine synthetase B: a short journey from substrate to product. Biochemistry 38:16146-57 (1999) PMID:10587437
* Huang X et al. Channeling of substrates and intermediates in enzyme-catalyzed reactions. Annu Rev Biochem 70:149-80 (2001) PMID:11395405
* Tesson AR et al. Revisiting the steady state kinetic mechanism of glutamine-dependent asparagine synthetase from Escherichia coli. Arch Biochem Biophys 413:23-31 (2003) PMID:12706338
